(3S)-citramalyl-CoA(5-) (Homo sapiens): relations recorded in Recon X
Pathway Commons derived these pairs by rule from the database's reactions. Any PMIDs belong to those reactions, and may not test the pair.

(3S)-citramalyl-CoA(5-) is produced from itaconyl-CoA(5-) [PMID 13502348, 13783048]; mesaconyl-CoA [PMID 13783048].
(3S)-citramalyl-CoA(5-) is used to produce acetyl-CoA(4-) [PMID 13783048]; itaconyl-CoA(5-) [PMID 13502348, 13783048]; mesaconyl-CoA [PMID 13783048]; pyruvate [PMID 13783048].